SYNJ2 (synaptojanin 2)
Signalling relations curated in SPIKE. Organism: Homo sapiens.

- Upstream: ABL1 activates (+) SYNJ2 by phosphorylation [Colicelli 2010, PMID 20841568] [ 0, PMID 15659545]
- Interacts with: ABL1 [PMID 17474147]; SLK [PMID 17474147]; ITSN2 (Y2H) [PMID 12421765, 17145710]; NCK1 [PMID 17474147]; RAC1 (Y2H) [PMID 20936779]; GRB2 [PMID 17474147]; FYN [PMID 17474147]; MTTP [PMID 17474147]; PIK3R1 [PMID 17474147]; SFN [PMID 15778465]